Pathway figure: Genome-scale RNA interference screen identifies antizyme 1(OAZ1) as a target for improvement of recombinant protein production in mammalian cells
Paper: Genome-scale RNA interference screen identifies antizyme 1(OAZ1) as a target for improvement of recombinant protein production in mammalian cells. Su Xiao, et al. Biotechnol Bioeng. ;113(11):2403-2415. PMC5283837, S1
Candidate Homo sapiens genes, from OCR of the figure and alias matching: ZNF423

Caption: Simplified pathway of polyamine synthesis from ornithine is indicated by solid arrows and polyamine catabolism by broken arrows. ODC is regulated by OAZ whose translation is turned on by +1 ribosomal frame shifting at a high concentration of polyamines. OAZ is in turn regulated by AZIN, which is an ODC-like protein, but devoid of the enzyme activity.
